The Helicobacter Outer Membrane Porin (HOP) Family (TC 1.B.27)

Transporter Classification Database family. Class 1: Channels/Pores; subclass 1.B: β-Barrel Porins.

The Hop family consists of 31 outer membrane proteins in Helicobacter pylori. Five such proteins, HopA-HopE have been shown to function as porins both in bacterial outer membranes and in reconstituted planar bilayer membranes. The HopE protein appears to form a β-barrel with 16 transmembrane amphipathic β-strands. It is the smallest of the characterized Hop family members, but it forms the largest channels with a single channel conductance of 1.5 nS in 1M KCl (Bina et al. 2000).

Helicobacter pylori attaches to gastric tissue through members of a paralogous family of 'Helicobacter outer membrane proteins' (Hops), including adhesins BabA, SabA, HopQ, LabA and HopZ. Hops share a conserved 25 kDa C-terminal region that is thought to form an autotransporter-like transmembrane domain. Hops contain a non-continuous transmembrane domain, composed of seven predicted beta-strands at the C-terminus and one at the N-terminus (Coppens et al. 2018). Folding and outer membrane localization of the C-terminal beta-domain depends on a predicted transmembrane beta-strand within the first 16 N-terminal residues. The N-terminus resides in the periplasm, and the crystal and small angle X-ray scattering structures for the SabA extracellular domain reveal a conserved coiled-coil stem domain that connects to transmembrane beta-strands 1 and 2. Thus, Hop adhesins represent a novel outer membrane protein topology encompassing an OmpA-like 8-stranded beta-barrel that is interrupted by a 15 - 108 kDa domain inserted inside the first extracellular loop. The insertion of large, folded domains in extracellular loops is unprecedented in bacterial outer membrane proteins (Coppens et al. 2018). It is possible that these proteins are autotransporters.

The generalized transport reaction catalyzed by Hop family porins is:

solute (out) solute (periplasm)